Reaction: 1-(5Z,8Z,11Z,14Z-eicosatetraenoyl)-glycerol [side 1] = 1-(5Z,8Z,11Z,14Z-eicosatetraenoyl)-glycerol [side 2]
Mass and charge balanced. Transport between compartments.
Compounds:
- 1-(5Z,8Z,11Z,14Z-eicosatetraenoyl)-glycerol (MNXM32719; chebi:75612), C23H38O4, charge 0, SMILES CCCCC/C=C\C/C=C\C/C=C\C/C=C\CCCC(=O)OCC(O)CO

The same reaction in each source database:
- BiGG: 1-Arachidonoyl Glycerol [model boundary] = 1-Arachidonoyl Glycerol [extracellular]

Names: Exchange of 1-Arachidonoyl Glycerol

Source identifiers: BiGG EX_magarachi_hs_e
MetaNetX MNXR156909
